Pathway figure: Putative biosynthetic pathway of collagen
Paper: Collagen Prolyl 4-Hydroxylase as a Therapeutic Target. James D. Vasta, et al. J Med Chem. 2018 Dec 13;61(23):10403-10411. PMC6344319, F2

Caption: Putative biosynthetic pathway of collagen. Collagen synthesis begins in the rough endoplasmic reticulum. After protocollagen strands are translated by the ribosome, their globular N- and C-terminal propeptide domains establish the composition and register of a nascent triple helix. After extensive post-translational modification by CP4H and other enzymes, protocollagens form triple helices, a process facilitated by chaperones such as Hsp47. Procollagen triple helices are transported to the Golgi in enlarged COPII-coated vesicles. Ultimately, processed fibrils are incorporated into growing collagen fibers, which are stabilized by covalent crosslinks between triple helices. The inhibition of CP4H prevents triple-helix formation and likely leads to the degradation of protocollagens strands.
